TIAM2: innate immunity interactions
Curated in InnateDB. Organism: Homo sapiens.

- RNF2 (RING1B) physically associates with TIAM2 (physical association). anti bait coimmunoprecipitation, epithelial cell, prostate gland, PMID 24457600